ZNF548 (Homo sapiens): relations recorded in Comparative Toxicogenomics Database
Pathway Commons computed the links between genes from records about chemicals. Many just mean that two genes share a chemical or a treatment in the cited papers.

ZNF548 is affected by CGP 52608 [PMID 28238834]; N(alpha)-methyl-L-tryptophan [PMID 31054353]; benzo[a]pyrene [PMID 27901495]; cadmium atom [PMID 35301059]; copper(II) sulfate [PMID 19549813]; dieldrin [PMID 31068361]; doxorubicin [PMID 29803840]; ethyl methanesulfonate [PMID 23649840]; leflunomide [PMID 28988120]; methyl methanesulfonate [PMID 23649840]; propanal [PMID 26079696]; sodium arsenite [PMID 28595984, 34032870]; tris(2-butoxyethyl) phosphate [PMID 29024780]; valproic acid [PMID 23179753, 24935251, 25979313, 28001369].
ZNF548 is in a complex with RORA.